Pharmacological validation of TDO as a target for Parkinson’s disease
Pharmacological validation of TDO as a target for Parkinson’s disease. Paula Perez‐Pardo, et al. FEBS J. 2021 Jul;288(14):4311-4331. PMC8359396, F1

Diagram of the enzymes and metabolites of the kynurenine pathway. ACMSD, aminocarboxymuconate semialdehyde decarboxylase; HAAO, 3‐hydroxyanthranilic acid oxygenase; IDO, indoleamine 2,3‐dioxygenase; KAT, kynurenine aminotransferase; KMO, kynurenine 3‐monooxygenase; KYNU, kynureninase; NAD, nicotinamide adenine dinucleotide; QPRT, quinolinate phosphoribosyltransferase; TDO, tryptophan 2,3‐dioxygenase.

Possible Homo sapiens genes, matched automatically to the figure's text: ACMSD, QPRT, HAAO, KMO, KYNU
Possible Mus musculus genes, matched automatically to the figure's text: Acmsd, Qprt, Haao, oh, Kmo, Kynu
